Pathway figure: CGAS-STING Pathway in Bacterial Infection and Bacterial Immunity
Paper: The cGAS-STING Pathway in Bacterial Infection and Bacterial Immunity. Nanxin Liu, et al. Front Immunol. 2021;12:814709. PMC8793285, F3

Caption: The cGAS-STING pathway in bacterial infection. The cGAS-STING pathway is widely involved in various bacterial infections. However, the signaling transduction process and outcome upon the activation of the cGAS-STING pathway are different. STING is activated by 2’3’-cGAMP produced by cGAS or bacterial CDNs to induce an IFN-I response that may be protective or detrimental for the host. STING can also influence the infection outcome by mediating other important biological or physiological processes like blood coagulation or metabolism independent of IFN-I response.
